ModelSEED model template for fungi. Each reaction is followed by the functional roles that bring it into a model.

DMAPP + p-hydroxyphenylpyruvate <=> PPi + 3-Dimethylallyl-4-hydroxyphenylpyruvate (rxn04578; conditional)
  requires: 4-hydroxyphenylpyruvate 3-dimethylallyltransferase (EC 2.5.1.111)
O2 + 3-Dimethylallyl-4-hydroxyphenylpyruvate <=> CO2 + 3-Dimethylallyl-4-hydroxymandelic acid (rxn04579; gapfilling)
O2 + 3-Dimethylallyl-4-hydroxymandelic acid <=> H2O + CO2 + 3-Dimethylallyl-4-hydroxybenzoate (rxn04580; gapfilling)
Novobiocic acid + dTDP-5-dimethyl-L-lyxose <=> H+ + dTDP + Desmethyldescarbamoylnovobiocin (rxn04586; conditional)
S-Adenosyl-L-methionine + Desmethyldescarbamoylnovobiocin <=> S-Adenosyl-homocysteine + H+ + Descarbamoylnovobiocin (rxn04587; conditional)
  requires: demethyldecarbamoylnovobiocin O-methyltransferase (EC 2.1.1.285)
Carbamoylphosphate + Descarbamoylnovobiocin <=> Phosphate + Novobiocin (rxn04588; conditional)
Chlorobiocic acid + dTDP-5-dimethyl-L-lyxose <=> H+ + dTDP + Novclobiocin 105 (rxn04589; gapfilling)
S-Adenosyl-L-methionine + Novclobiocin 105 <=> S-Adenosyl-homocysteine + H+ + Novclobiocin 104 (rxn04590; gapfilling)
ATP + 3-Amino-4,7-dihydroxy-8-methylcoumarin + 3-Methylpyrrole-2,4-dicarboxylic acid <=> PPi + AMP + Coumeroic acid (rxn04592; gapfilling)
ATP + 3-Amino-4,7-dihydroxy-8-methylcoumarin + Coumeroic acid <=> PPi + AMP + Coumermic acid (rxn04593; gapfilling)
2 S-Adenosyl-L-methionine + Coumermic acid + 2 dTDP-5-dimethyl-L-lyxose <=> 2 S-Adenosyl-homocysteine + 4 H+ + 2 dTDP + Coumermycin D (rxn04584; gapfilling)
FAD + L-Prolyl-[pcp] <=> H+ + FADH2 + 2-Pyrroline-2-carboxyl-[pcp] (rxn07151; gapfilling)

Name of this pathway: Novobiocin biosynthesis